Pathway: GMP biosynthesis
Organism: Kluyveromyces lactis (strain ATCC 8585 / CBS 2359 / DSM 70799 / NBRC 1267 / NRRL Y-1140 / WM37) (Yeast) (Candida sphaerica)

Class: Purine metabolism

Sub-pathway: GMP from XMP (L-Gln route)
Step 1 of 1: GMP synthase [glutamine-hydrolyzing], gene GUA1 (KLLA0C07172g), UniProt Q6CU71, EC 6.3.5.2
  XMP + L-glutamine + ATP + H2O = GMP + L-glutamate + AMP + diphosphate + 2 H(+) [RHEA:11680]
  Cofactors: Mg(2+)
  Location: Cytoplasm, cytosol
  Function: Catalyzes the conversion of xanthine monophosphate (XMP) to GMP in the presence of glutamine and ATP through an adenyl-XMP intermediate.
  Evidence for the pathway: by similarity
